Tetrachlorodibenzodioxin
Sparus aurata, Comparative Toxicogenomics Database, MeSH D013749

Tetrachlorodibenzodioxin results in increased expression of mRNA:
- AHR (PMID 18472132)
- CYP1A (PMID 12200091)

Tetrachlorodibenzodioxin results in increased expression of protein:
- CYP1A (PMID 15323347)

Interactions in context:
- Tetrachlorodibenzodioxin results in increased expression of and results in increased activity of CYP1A protein (PMID 12200091)
